Organism: Paramyrothecium sp. XJ0827
Core enzymes: NRPS

Genes, in cluster order
- pxxmcA (UMZ45319.1): transcription factor PxXmcA
- pxxmcB (UMZ45320.1): hypothetical protein PxXmcB
- pxxmcC (UMZ45321.1): glycosyl hydrolase PxXmcC
- pxxmcD (UMZ45322.1): glucose-methanol-choline family oxidoreductase PxXmcD
- pxxmcE (UMZ45323.1): short-chain dehydrogenase/reductase PxXmcE
- pxxmcF (UMZ45324.1): ABC transporter PxXmcF
- pxxmcG (UMZ45325.1): nonribosomal peptide synthetase PxXmcG
- pxxmcH (UMZ45326.1): hypothetical protein PxXmcH
- pxxmcI (UMZ45327.1): hypothetical protein PxXmcI
- pxxmcJ (UMZ45328.1): glycosyl hydrolase PxXmcJ

References: PMID 35914151, doi:10.1073/pnas.2123379119

The cluster makes xylomyrocins (FunBGCs FBGC00542).